Regulator: DDX1 (DEAD-box helicase 1)
Species: Homo sapiens
Database: CollecTRI2
Regulator class: transcription cofactor
Content: signed links from curated resources and from text mining of abstracts (ExTRI2); counts in brackets are statements of an increase or a decrease

Activated targets (11):
- GDF3 (growth differentiation factor 3): ExTRI2; PMID 19398953
- NBAS (NBAS subunit of NRZ tethering complex): ExTRI2; PMID 17028906
- PROM1 (prominin 1): ExTRI2; PMID 29869821
- SOX2 (SRY-box transcription factor 2): ExTRI2; PMID 29869821
- NANOG (Nanog homeobox): ExTRI2; PMID 19398953
- CCND2 (cyclin D2): ExTRI2 (3 up, 0 down); PMID 19398953
- CD9 (CD9 molecule): ExTRI2 (2 up, 0 down); PMID 19398953
- ALDH1A1 (aldehyde dehydrogenase 1 family member A1): ExTRI2; PMID 29869821
- PRMT1 (protein arginine methyltransferase 1): ExTRI2; PMID 28040436
- IFNA1 (interferon alpha 1): ExTRI2; PMID 37556111
- ADAR (adenosine deaminase RNA specific): ExTRI2; PMID 36934972

Repressed targets (2):
- PROX1 (prospero homeobox 1): ExTRI2; PMID 22902294
- LGR5 (leucine rich repeat containing G protein-coupled receptor 5): ExTRI2 (4 up, 1 down); PMID 29869821

Targets with no sign in the literature, given a positive sign by the database's default rules (8):
- AGO2 (argonaute RISC catalytic component 2): ExTRI2; PMID 31330130
- INS (insulin): ExTRI2; PMID 29679569
- KHSRP (KH-type splicing regulatory protein): ExTRI2; PMID 24023901
- MYCN (MYCN proto-oncogene, bHLH transcription factor): ExTRI2; PMID 8834177, 8875996
- OOEP (oocyte expressed protein): ExTRI2; PMID 31330130
- TLE6 (TLE family member 6, subcortical maternal complex member): ExTRI2; PMID 31330130
- TRIM24 (tripartite motif containing 24): ExTRI2; PMID 31330130
- ZAR1 (zygote arrest 1): ExTRI2; PMID 31330130
